UDP-alpha-D-galactose:cyanidin 3-O-galactosyltransferase
KEGG reaction R10240

## Equation
UDP-alpha-D-galactose + Cyanidin <=> UDP + Cyanidin 3-O-galactoside

## Compounds
* UDP (C00015, C9H14N2O12P2)
* UDP-alpha-D-galactose (C00052, C15H24N2O17P2)
* Cyanidin (C05905, C15H11O6)
* Cyanidin 3-O-galactoside (C08647, C21H21O11)

## Substrate-product pairs
* UDP / UDP-alpha-D-galactose (RC00005)
* Cyanidin / Cyanidin 3-O-galactoside (RC00171)

## Enzymes
* cyanidin 3-O-galactosyltransferase (EC 2.4.1.294)

## Cross-references
* RHEA: 35634
